Pathway: methylglyoxal degradation
Organism: Escherichia coli (strain UTI89 / UPEC)

Class: Secondary metabolite metabolism

Sub-pathway: (R)-lactate from methylglyoxal
Step 2 of 2: Hydroxyacylglutathione hydrolase, gene gloB (UTI89_C0231), UniProt Q1RFX9, EC 3.1.2.6
  an S-(2-hydroxyacyl)glutathione + H2O = a 2-hydroxy carboxylate + glutathione + H(+) [RHEA:21864]
  Cofactors: Zn(2+)
  Evidence for the pathway: by sequence model
